Equation: 3alpha,7alpha,12beta-trihydroxy-5beta-cholanate + NADP(+) = 3alpha,7alpha-dihydroxy-12-oxo-5beta-cholanate + NADPH + H(+)
Left side:
- 3alpha,7alpha,12beta-trihydroxy-5beta-cholanate [3α,7α,12β-trihydroxy-5β-cholanate]: CHEBI:15755; formula C24H39O5, charge -1; SMILES C[C@H](CCC(=O)[O-])[C@H]1CC[C@H]2[C@@H]3[C@H](O)C[C@@H]4C[C@H](O)CC[C@]4(C)[C@H]3C[C@@H](O)[C@]12C
- NADP(+) [NADP(3−)]: CHEBI:58349; formula C21H25N7O17P3, charge -3; SMILES NC(=O)c1ccc[n+]([C@@H]2O[C@H](COP(=O)([O-])OP(=O)([O-])OC[C@H]3O[C@@H](n4cnc5c(N)ncnc54)[C@H](OP(=O)([O-])[O-])[C@@H]3O)[C@@H](O)[C@H]2O)c1
Right side:
- 3alpha,7alpha-dihydroxy-12-oxo-5beta-cholanate [3α,7α-dihydroxy-12-oxo-5β-cholanate]: CHEBI:11901; formula C24H37O5, charge -1; SMILES C[C@H](CCC(=O)[O-])[C@H]1CC[C@H]2[C@@H]3[C@H](O)C[C@@H]4C[C@H](O)CC[C@]4(C)[C@H]3CC(=O)[C@]12C
- NADPH [NADPH(4−)]: CHEBI:57783; formula C21H26N7O17P3, charge -4; SMILES NC(=O)C1=CN([C@@H]2O[C@H](COP(=O)([O-])OP(=O)([O-])OC[C@H]3O[C@@H](n4cnc5c(N)ncnc54)[C@H](OP(=O)([O-])[O-])[C@@H]3O)[C@@H](O)[C@H]2O)C=CC1
- H(+) [hydron]: CHEBI:15378; formula H, charge 1; SMILES [H+]
Reaction SMILES (left to right): [H][C@@]12C[C@H](O)CC[C@]1(C)[C@@]1([H])C[C@@H](O)[C@@]3(C)[C@@]([H])(CC[C@]3([H])[C@H](C)CCC(=O)[O-])[C@]1([H])[C@H](O)C2.NC(=O)C1=CC=C[N+]([C@@H]2O[C@H](COP(=O)([O-])OP(=O)([O-])OC[C@H]3O[C@@H](N4C=NC5=C4N=CN=C5N)[C@H](OP(=O)([O-])[O-])[C@@H]3O)[C@@H](O)[C@H]2O)=C1>>[H][C@@]12C[C@H](O)CC[C@]1(C)[C@@]1([H])CC(=O)[C@@]3(C)[C@@]([H])(CC[C@]3([H])[C@H](C)CCC(=O)[O-])[C@]1([H])[C@H](O)C2.NC(=O)C1=CN([C@@H]2O[C@H](COP(=O)([O-])OP(=O)([O-])OC[C@H]3O[C@@H](N4C=NC5=C4N=CN=C5N)[C@H](OP(=O)([O-])[O-])[C@@H]3O)[C@@H](O)[C@H]2O)C=CC1.[H+]
Status: approved, chemically balanced.

Literature: PMID:3167086

Enzyme classification: EC 1.1.1.238, 12beta-hydroxysteroid dehydrogenase
Gene Ontology function: GO:0047521 12-beta-hydroxysteroid dehydrogenase (NADP+) activity
Cross-references: MetaCyc 12-BETA-HYDROXYSTEROID-DEHYDROGENASE-RXN; KEGG R03495
Rhea entry RHEA:21424.
